PF4 (Homo sapiens): relations recorded in NCI Pathway Interaction Database
These relations were computed from reaction records, so a cited paper may support only one of the underlying steps.

PF4 catalyses a step that precedes the step catalysed by SLC24A1 [PMID 1313429, 1708307, 3919143, 7683662, 7750573, 8125934 and 34 more]; SLC24A2 [PMID 1313429, 1708307, 3919143, 7683662, 7750573, 8125934 and 34 more].